Reaction: (2E)-tetradecenoyl-CoA (MNXM1104173) + Ferrocenium hexafluorophosphate (MNXM162428) = tetradecanoyl-CoA (MNXM1104283) + Ferricenium hexafluorophosphate (MNXM162427)
Not balanced or not checked.
Compounds:
- (2E)-tetradecenoyl-CoA (MNXM1104173; chebi:61405), C35H56N7O17P3S, charge -4, SMILES CCCCCCCCCCC/C=C/C(=O)SCCNC(=O)CCNC(=O)[C@H](O)C(C)(C)COP(=O)([O-])OP(=O)([O-])OC[C@H]1O[C@@H](N2C=NC3=C2N=CN=C3N)[C@H](O)[C@@H]1OP(=O)([O-])[O-]
- Ferrocenium hexafluorophosphate (MNXM162428; sabiorkM:20754)
- tetradecanoyl-CoA (MNXM1104283; chebi:57385), C35H58N7O17P3S, charge -4, SMILES CCCCCCCCCCCCCC(=O)SCCNC(=O)CCNC(=O)[C@H](O)C(C)(C)COP(=O)([O-])OP(=O)([O-])OC[C@H]1O[C@@H](N2C=NC3=C2N=CN=C3N)[C@H](O)[C@@H]1OP(=O)([O-])[O-]
- Ferricenium hexafluorophosphate (MNXM162427; sabiorkM:20753), C10H10Fe, charge 1, SMILES C1=C[CH-]C=C1.C1=C[CH-]C=C1.[Fe+3]

The same reaction in each source database:
- SABIO-RK: Myristoyl-CoA + Ferricenium hexafluorophosphate = trans-Tetradec-2-enoyl-CoA + Ferrocenium hexafluorophosphate

Names: long-chain-acyl-CoA dehydrogenase
EC numbers: 1.3.8.8 (long-chain-acyl-CoA dehydrogenase)
Source identifiers: SABIO-RK 6817
MetaNetX MNXR132970
